homeobox protein HoxA/B/C5
KEGG ortholog K09305
Symbol: HOX_5

Functional classification
* KEGG Orthology (KO) > Brite Hierarchies > Protein families: genetic information processing > Transcription factors
* Transcription factors > Eukaryotic type > Helix-turn-helix > Homeo domain ANTP: HOXL

Genes in model organisms
* Homo sapiens (human): HOXA5, HOXB5, HOXC5
* Mus musculus (house mouse): Hoxa5, Hoxb5, Hoxc5
* Drosophila melanogaster (fruit fly): Scr, ftz
* Caenorhabditis elegans (nematode): lin-39
* Rattus norvegicus (rat): Hoxc5, Hoxb5, Hoxa5
* Danio rerio (zebrafish): hoxb5a, hoxc5a, hoxb5b, hoxa5a

References
* Tournier-Lasserve E et al. Remarkable intron and exon sequence conservation in human and mouse homeobox Hox 1.3 genes. Mol Cell Biol 9:2273-8 (1989) PMID:2568583
* Galang CK and Hauser CA. Cooperative DNA binding of the highly conserved human Hox 2.1 homeodomain gene product. New Biol 4:558-68 (1992) PMID:1355360
* Arcioni L et al. The upstream region of the human homeobox gene HOX3D is a target for regulation by retinoic acid and HOX homeoproteins. EMBO J 11:265-77 (1992) PMID:1346761
